# stellata-2,6,19-triene synthase
KEGG ortholog K27209
Symbol: SS
EC: 4.2.3.178
